ugt1b1 (ZFIN:ZDB-GENE-080227-10)
GO-CAM causal activity model. Organism: Danio rerio.

Annotated activities:
- ugt1b1 has glucuronosyltransferase activity [direct assay: PMID 24728488]